# acyl-CoA carboxylase subunit alpha
KEGG ortholog K27596
Symbol: accA2
EC: 6.4.1.-

Functional classification
KEGG Orthology (KO) > Not Included in Pathway or Brite > Unclassified: metabolism > Enzymes with EC numbers

Genes in model organisms
Mycobacterium tuberculosis H37Rv: accA2

Cross-references
COG: COG4770
